Chlordan
organism not stated, Comparative Toxicogenomics Database, MeSH D002706

Interactions in context:
- Chlordan binds to and results in decreased activity of ESRRA protein (PMID 16515477)

Effects on cell and tissue processes:
- Chlordan analog results in decreased cell death (PMID 26599974)
